Causal activity model. Organism: Danio rerio.

1. activity of daw1 [PMID 35708608]
   is causally upstream of or within regulation of cilium movement [PMID 35708608]
2. activity of cfap298 [PMID 35708608]
   is causally upstream of or within regulation of cilium movement [PMID 35708608]
3. activity of daw1 [PMID 35708608]
   is causally upstream of or within determination of heart left/right asymmetry [PMID 35708608]
4. activity of daw1 [PMID 35708608]
   is causally upstream of or within otolith morphogenesis [PMID 35708608]

Gene products: cfap298, daw1

Model: Regulation of cilium movement enabled by daw1 and cfap298 Drer